MNXR190822: Enoyl CoA hydratasealdolase

Reaction: acetyl-CoA (MNXM1104266) + 4-hydroxybenzaldehyde (MNXM577) = (E)-4-coumaroyl-CoA (MNXM1363816) + H2O (WATER)
Mass and charge balanced.
Compounds:
- acetyl-CoA (MNXM1104266; chebi:57288), C23H34N7O17P3S, charge -4, SMILES CC(=O)SCCNC(=O)CCNC(=O)[C@H](O)C(C)(C)COP(=O)([O-])OP(=O)([O-])OC[C@H]1O[C@@H](N2C=NC3=C2N=CN=C3N)[C@H](O)[C@@H]1OP(=O)([O-])[O-]
- 4-hydroxybenzaldehyde (MNXM577; chebi:17597), C7H6O2, charge 0, SMILES O=CC1=CC=C(O)C=C1
- (E)-4-coumaroyl-CoA (MNXM1363816; chebi:85008), C30H38N7O18P3S, charge -4, SMILES CC(C)(COP(=O)([O-])OP(=O)([O-])OC[C@H]1O[C@@H](N2C=NC3=C2N=CN=C3N)[C@H](O)[C@@H]1OP(=O)([O-])[O-])[C@@H](O)C(=O)NCCC(=O)NCCSC(=O)/C=C/C1=CC=C(O)C=C1
- H2O (WATER; mnx:WATER), H2O, charge 0, SMILES [H]O[H]
EC numbers: 4.1.2.61 (feruloyl-CoA hydratase/lyase)

The same reaction in each source database:
- BiGG COCOAHA (Enoyl CoA hydratasealdolase): Acetyl-CoA + 4-Hydroxybenzaldehyde = H2O H2O + P coumaroyl CoA C30H38N7O18P3S1
- MetaCyc RXN-21006: (E)-4-coumaroyl-CoA + H2O => 4-hydroxybenzaldehyde + acetyl-CoA
- Rhea 62416: (E)-4-coumaroyl-CoA + H2O = 4-hydroxybenzaldehyde + acetyl-CoA
- ModelSEED rxn12676 (Enoyl-CoA hydratase/aldolase; COCOAHA): H2O + 4-Coumaroyl-CoA = Acetyl-CoA + p-Hydroxybenzaldehyde
